Organism: Frankia casuarinae (strain DSM 45818 / CECT 9043 / HFP020203 / CcI3)

Sub-pathway: biotin from 7,8-diaminononanoate
Step 1 of 2: ATP-dependent dethiobiotin synthetase BioD, gene bioD (Francci3_3762), UniProt Q2J6H9, EC 6.3.3.3
  (7R,8S)-7,8-diammoniononanoate + CO2 + ATP = (4R,5S)-dethiobiotin + ADP + phosphate + 3 H(+) [RHEA:15805]
  Cofactors: Mg(2+)
  Location: Cytoplasm
  Function: Catalyzes a mechanistically unusual reaction, the ATP-dependent insertion of CO2 between the N7 and N8 nitrogen atoms of 7,8-diaminopelargonic acid (DAPA, also called 7,8-diammoniononanoate) to form a ureido ring.
  Evidence for the pathway: by sequence model
Step 2 of 2: Biotin synthase 1, gene bioB1 (Francci3_3763), UniProt Q2J6H8, EC 2.8.1.6
  (4R,5S)-dethiobiotin + (sulfur carrier)-SH + 2 reduced [2Fe-2S]-[ferredoxin] + 2 S-adenosyl-L-methionine = (sulfur carrier)-H + biotin + 2 5'-deoxyadenosine + 2 L-methionine + 2 oxidized [2Fe-2S]-[ferredoxin] [RHEA:22060]
  Cofactors: [4Fe-4S] cluster, [2Fe-2S] cluster
  Evidence for the pathway: by sequence model
Step 2 of 2: Biotin synthase 2, gene bioB2 (Francci3_4187), UniProt Q2J5A7, EC 2.8.1.6
  (4R,5S)-dethiobiotin + (sulfur carrier)-SH + 2 reduced [2Fe-2S]-[ferredoxin] + 2 S-adenosyl-L-methionine = (sulfur carrier)-H + biotin + 2 5'-deoxyadenosine + 2 L-methionine + 2 oxidized [2Fe-2S]-[ferredoxin] [RHEA:22060]
  Cofactors: [4Fe-4S] cluster, [2Fe-2S] cluster
  Evidence for the pathway: by sequence model

Pathway: biotin biosynthesis (cofactor biosynthesis) in Frankia casuarinae (strain DSM 45818 / CECT 9043 / HFP020203 / CcI3).
